Organism: Homo sapiens
Category: Metabolite Pathway / Metabolic

Description:
Metabolites of Chlorpropamide are predicted with biotransformer.

Proteins:
Cytochrome P450 3A4 (CYP3A4, P08684)

Compounds and other labels in the diagram:
Chlorpropamide; Liver

References:
PMID 35536252, PMID 11181494, PMID 3460094, PMID 3267210

Pathway: Chlorpropamide Predicted Metabolism Pathway (SMP0174573, PW176248)